Events in order:
1. Molecular initiating event: Activation, estrogen receptor alpha [molecular level]
2. Key event: Increased Kisspeptin levels in anteroventral periventricular nucleus (AVPV) [cellular level]
3. Key event: Increased, secretion of GnRH from hypothalamus [cellular level]
4. Key event: Increase, Gonadotropins concentration in plasma [cellular level]
5. Key event: Increased, estradiol (E2) production in ovaries [tissue level]
6. Key event: Plasma estradiol, increased [cellular level]
7. Key event: prolonged, estrus cycle [individual level]
8. Adverse outcome: decreased, Fertility [individual level]

Causal links:
- Activation, estrogen receptor alpha leads to Increased Kisspeptin levels in anteroventral periventricular nucleus (AVPV) (adjacent, evidence moderate)
- Increased Kisspeptin levels in anteroventral periventricular nucleus (AVPV) leads to Increased, secretion of GnRH from hypothalamus (adjacent, evidence high)
- Increased, secretion of GnRH from hypothalamus leads to Increase, Gonadotropins concentration in plasma (adjacent, evidence high)
- Increase, Gonadotropins concentration in plasma leads to Increased, estradiol (E2) production in ovaries (adjacent, evidence high)
- Increased, estradiol (E2) production in ovaries leads to Plasma estradiol, increased (adjacent, evidence high)
- Plasma estradiol, increased leads to prolonged, estrus cycle (adjacent, evidence high)
- prolonged, estrus cycle leads to decreased, Fertility (adjacent, evidence high)

Taxa (evidence): Vertebrates (moderate)
Life stages: Adult, reproductively mature (moderate), Juvenile (moderate)
Sex: Female (high)

Name: Activation, estrogen receptor alpha leads to decreased fertility via prolonged estrus cycle
Adverse outcome pathway 640, AOP-Wiki. Short name: Activation, ERα leads to decreased fertility via prolonged estrus cycle

Abstract:
Estrogen receptor alpha (ERa) is a nuclear transcription factor involved in regulation of many physiological processes in mammals. Binding by estrogen induces the transcription of target genes. Here we focus on the role of ERa in the hypothalamus- pituitary-gonadal (HPG) axis involved in reproductive development and puberty through activation of kisspeptin. For an overview of the role of various hormones in initiating puberty, as well as some common disorders from disruption of hormone signalling in humans, see Howard (2021).
Kisspeptin is a key signalling neuropeptide hormone in mammals. Positive feedback for kisspeptin production is due to increased levels of estrogen binding to Estrogen Receptor Alpha (ERa) receptors in neurons from the anteroventral periventricular nucleus (AVPV) region of the hypothalamus, while negative feedback for kisspeptin hormone production is due to ERa receptor activation of the neurons from the arcuate nucleus (ARC) region of the hypothalamus (Uenoyama et al. 2021). Kisspeptin signalling is important for prompting hormone production for initiating the development of reproductive organs during puberty in females.
Increased kisspeptin results in increased hypothalamic-pituitary-gonadal hormone signaling by activating increased Gonadotropin-releasing hormone (GnRH) secretion, a peptide hormone produced by the hypothalamus (Hassanein et al. 2024). Increases in GnRH stimulates increased production of gonadotropins via a G-protein, phospholipase C activation, and mitogen-activated protein kinase (MAPK) pathway activation (Hassanein et al. 2024). Luteinizing hormone (LH) and Follicle-stimulating hormone (FSH) are gonadotropins of particular interest because of their roles in regulating gonadal steroid biosynthesis, and are released from the anterior pituitary gland (Howard 2021).
Production of estradiol (E2) by the ovaries has been well-established by the two-cell, two gonadotropin model of steroid biosynthesis (for review see Drummond 2006; Kimura et al. 2007; Palermo 2007; Beevors et al. 2024). Luteinizing hormone stimulates steroid production in theca cells, with follicle-stimulating hormone stimulates steroid production in granulosa cells. Estradiol is a key signalling estrogen hormone in the hypothalamic–pituitary-gonadal (HPG) axis cueing the initiation of development of reproductive organs and puberty in females.
Puberty occurs when reproductive organs mature and hormone levels are altered to transform an individual into one capable of reproduction (for review see Laffan et al. 2018), which includes the onset of estrus cycling in rodents (for review see Miller and Takahashi 2014; Swift et al. 2024) and the menstrual cycle in primates. The estrus/menstrual cycle is a coordinated series of changes that results in fertility in female mammals. Changes to the uterus and vagina are coordinated through hormone signaling, including Progesterone, Estradiol, Luteinizing Hormone, and Follicle-Stimulating Hormone in order to progress through metestrus, diestrus, proestrus, and estrous phases (Miller and Takahashi 2014; Swift et al. 2014). Prolonged estrus occurs when the normal estrus cycle progression has been disrupted, generally through increased diestrus, and results in a failure to ovulate leading to decreased fertility.
This AOP contributes to the scientific understanding of the mechanistic foundations for linking estrogen receptor agonism to the adverse outcome decreased fertility, with decreased fertility representing an apical endpoint in guideline tests associated with the Endocrine Disruptor Screening Program (EDSP;US EPA 1998; OECD 2025).

Background:
This AOP was part of an Environmental Protection Agency effort to develop AOPs that establish scientifically supported causal linkages between alternative endpoints measured using new approach methodologies (NAMs) and guideline apical endpoints measured in Tier 1 and Tier 2 test guidelines (U.S. EPA, 2025) employed by the Endocrine Disruptor Screening Program (EDSP). A series of key events that represent significant, measurable, milestones connecting molecular initiation to apical endpoints indicative of adversity were identified based on scientific review articles and empirical studies. Additionally, scientific evidence supporting the causal relationships between each pair of key events was assembled and evaluated. The present effort focused primarily on empirical studies with laboratory rodents and other mammals.

Development strategy:
The scope of the aforementioned EPA project was to develop AOP(s) relevant to apical endpoints employed in the test guidelines, based on mechanisms consistent with empirical studies. The literature used to support this AOP and its constituent pages began with the test guidelines and followed to primary, secondary, and/or tertiary works concerning the relevant underlying biology. KE and KER page creation and re-use was determined using Handbook principles where page re-use was preferred.

Regulatory relevance (decreased, Fertility):
Under REACH, information on reproductive toxicity is required for chemicals with an annual production/importation volume of 10 metric tonnes or more. Standard information requirements include a screening study on reproduction toxicity (OECD TG 421/422) at Annex VIII (10-100 t.p.a), a prenatal developmental toxicity study (OECD 414) on a first species at Annex IX (100-1000 t.p.a), and from March 2015 the OECD 443(Extended One-Generation Reproductive Toxicity Study) is reproductive toxicity requirement instead of the two generation reproductive toxicity study (OECD TG 416). If not conducted already at Annex IX, a prenatal developmental toxicity study on a second species at Annex X (≥ 1000 t.p.a.).
Under the Biocidal Products Regulation (BPR), information is also required on reproductive toxicity for active substances as part of core data set and additional data set (EU 2012, ECHA 2013). As a core data set, prenatal developmental toxicity study (EU TM B.31) in rabbits as a first species and a two-generation reproduction toxicity study (EU TM B.31) are required. OECD TG 443 (Extended One-Generation Reproductive Toxicity Study) shall be considered as an alternative approach to the multi-generation study.) According to the Classification, Labelling and Packaging (CLP) regulation (EC, 200; Annex I: 3.7.1.1): a) “reproductive toxicity” includes adverse effects on sexual function and fertility in adult males and females, as well as developmental toxicity in the offspring; b) “effects on fertility” includes adverse effects on sexual function and fertility; and c) “developmental toxicity” includes adverse effects on development of the offspring.

Overall assessment:
1. Support for Biological Plausibility of Key Event Relationships: Is there a mechanistic relationship between KEup and KEdown consistent with established biological knowledge?
Key Event Relationship (KER) | Level of Support Strong = Extensive understanding of the KER based on extensive previous documentation and broad acceptance. Moderate = Support of the relationship based on empirical studies, with some inference of receptor activation in laboratory mammals from in vitro studies.
Relationship 2665: Activation estrogen receptor alpha leads to increased AVPV kisspeptin | Moderate support. The relationship between activation of estrogen receptor alpha and increased AVPV kisspeptin release is broadly accepted and supported among humans and laboratory mammal data. Activation of estrogen receptor alpha is often studied in vitro, with activation of estrogen receptor alpha inferred in laboratory mammal studies when downstream effects are consistent with in vitro observations. Activation of estrogen receptor alpha can lead to either increase or decrease of AVPV kisspeptin release depending on the stressor and age at exposure. Broadly, stressor exposure can lead to increased AVPV kisspeptin release and subsequent increased hormone levels (Adachi et al. 2007; Clarkson et al. 2008; Tomikawa et al. 2012; Wang et al. 2014), accelerating the response to hormones in the expected direction from estrogen receptor alpha activation to increased AVPV kisspeptin release. Alternatively, neonatal developmental stressor exposure can disrupt the Hypothalamic-Pituitary-Gonadal axis, decreasing AVPV kisspeptin release and subsequently decreasing hormone levels (Bateman and Patisaul 2008; Homma et al. 2009; Navarro et al. 2009; Patisaul et al. 2009; Ichimura et al. 2015a; Ichimura et al. 2015b), dampening response to hormones.
Relationship 3714: Increased AVPV kisspeptin leads to increased GnRH | Strong support. The relationship between increased AVPV kisspeptin and increased GnRH release is broadly accepted and supported among humans and laboratory mammal data.
Relationship 3715: Increased GnRH leads to increased gonadotropins | Strong support. The relationship between increased GnRH release and increased gonadotropins is broadly accepted and supported among humans and laboratory mammal data (i.e., reflects canonical knowledge).
Relationship 3716: Increased gonadotropins leads to increased estradiol production in ovaries | Strong support. The relationship between increased gonadotropins and increased estradiol production in ovaries is broadly accepted and supported among humans and laboratory mammal data (i.e., reflects canonical knowledge).
Relationship 3717: Increased estradiol production in ovaries leads to increased plasma estradiol | Strong support. The relationship between increased estradiol production in ovaries and increased plasma estradiol is broadly accepted and supported among humans and laboratory mammal data (i.e., reflects canonical knowledge).
Relationship 3769: Increased plasma estradiol leads to prolonged estrus cycle | Strong support. The relationship between increased plasma estradiol and prolonged estrus cycle is broadly accepted and supported by laboratory mammal data.
Relationship 3770: Prolonged estrus cycle leads to decreased fertility | Strong support. The relationship between prolonged estrus cycle and decreased fertility is broadly accepted and supported by laboratory mammal data. A prolonged estrus cycle results in failure to ovulate, decreasing fertility.
Overall | Moderate to Strong support. Extensive understanding of the relationships between events from empirical studies from humans and laboratory mammals, with some inference of estrogen receptor alpha activation from in vitro studies when performing laboratory mammal studies.

Domain of applicability:
Life Stage: Adult, reproductively mature and juveniles.
Sex: Applies to females.
Taxonomic: Primarily studied in laboratory rodents (with an estrus cycle) and humans (have a menstrual cycle which differs from estrus cycle by shedding of uterine lining). Plausible for most mammals due to conserved hormone pathways regulating hypothalamus-pituitary-gonadal axis processes. For vertebrates, kisspeptin and kisspeptin receptors are absent from birds; the relationship between estrogen and kisspeptin is also unclear for fish as perhaps compensatory rather than required (Sivalingam et al 2022). GnRH, gonadotropins, and estradiol production in ovaries widespread among amphibians, reptiles, fish, birds, and mammals (Bondesson et al. 2015; Li et al. 2019; Duan and Allard 2020; Hollander-Cohen et al. 2021; Hanlon et al. 2022; Cruz-Cano et al. 2023).

Essentiality of the key events:
2. Essentiality of Key Events: Are downstream KEs and/or the AO prevented if an upstream KE is blocked?
Key Event (KE) | Level of Support Strong = Direct evidence from specifically designed experimental studies illustrating essentiality and direct relationship between key events.
MIE 1065 Activation estrogen receptor alpha | Strong support. Activation of estrogen receptor alpha leads to increased AVPV kisspeptin. Evidence is available from estrogen compound studies, toxicant studies and gene-knock out studies with in vitro human cell lines and intact laboratory mammals. Best evidence for essentiality for activation of estrogen receptor alpha is increase from baseline levels of kisspeptin by addition of estrogen compounds. Activation of estrogen receptor alpha can lead to either increase or decrease of AVPV kisspeptin release depending on the stressor and age at exposure.
KE 1985 Increased AVPV kisspeptin | Strong support. Increased AVPV kisspeptin leads to increased GnRH in plasma. Evidence is available from estrogen compound studies, toxicant studies, gene-knock out studies, and ovariectomized animal studies. Best evidence for essentiality for increased AVPV kisspeptin is in stressor studies with observed decreased GnRH hormone levels, and restored GnRH levels from supplemental addition of kisspeptin.
KE 1047 Increased GnRH | Strong support. Increased GnRH leads to increased gonadotropins. Evidence is available from estrogen compound studies, toxicant studies, gene-knock out studies, diet studies and ovariectomized animal studies. Best evidence for essentiality for increased GnRH is in gene-knock out studies in GnRH-null animals failing to increase gonadotropin levels.
KE 2137 Increased Gonadotropins | Strong support. Increased gonadotropins lead to increased estradiol production in ovaries. Evidence is available from hormone addition studies and in vitro studies of ovarian follicles. Best evidence for essentiality for increased gonadotropins is from hormone replacement studies in which addition of LH and FSH are both required to increase the expression of enzymes in the ovary necessary for steroid biosynthesis, leading to increased estradiol levels.
KE 2402 Increased estradiol production in ovaries | Strong support. Increased estradiol production in ovaries leads to increased plasma estradiol. Evidence is available from hormone studies and toxicant studies. Best evidence for essentiality for increased estradiol production is from hormone addition studies in which enzymes in the ovary steroid biosynthesis pathway are increased, leading to increased estradiol levels in plasma. Increased plasma estrogen compounds can also be caused by birth control pills or hormone replacement therapy, which generally use closely related synthetic compounds.
KE 2294 Plasma estradiol, increased | Strong support. Increased plasma estradiol leads to prolonged estrus cycle. Evidence is available from hormone studies and toxicant studies. Best evidence for essentiality for increased plasma estradiol is from a myriad of neonatal estrogenization studies from injection of estradiol compounds and resulting prolonged and abnormal estrus cycles.
KE 1075 Prolonged estrus cycle | Strong support. Prolonged estrus cycle leads to decreased fertility. A prolonged estrus cycle results in a failure to ovulate and resulting decreased fertility, because it is necessary for the oocyte to be released in order to be fertilized by sperm.
AO 2306 Decreased fertility | This is the final event of the AOP.
Overall | Strong support. Direct evidence from empirical studies from laboratory mammals and human cell lines for all key events.

Weight of evidence:
3. Empirical Support for Key Event Relationship: Does empirical evidence support that a change in KEup leads to an appropriate change in KEdown?
Key Event Relationship (KER) | Level of Support Strong = Experimental evidence from exposure to toxicant shows consistent change in both events across taxa and study conditions.
Relationship 2665: Activation estrogen receptor alpha leads to increased AVPV kisspeptin | Strong support. Activation of estrogen receptor alpha leads to increased AVPV kisspeptin. Evidence is available from estrogen compound studies, toxicant studies and gene-knock out studies. Activation of estrogen receptor alpha occurred earlier in the time-course of exposure than increased AVPV kisspeptin, and the concentrations that activated estrogen receptor alpha were equal to or lower than the concentrations that increased AVPV kisspeptin. Therefore, the data support a causal relationship. In some in vivo laboratory mammal studies, activation of estrogen receptor alpha is inferred by kisspeptin response from a stressor known to be an ERa agonist from in vitro studies.
Relationship 3714: Increased AVPV kisspeptin leads to increased GnRH | Strong support. Increased AVPV kisspeptin leads to increased GnRH. Evidence is available from estrogen compound studies, toxicant studies, gene-knock out studies, and ovariectomized animal studies. Increased AVPV kisspeptin occurred earlier in the time-course of exposure than increased GnRH, and the concentrations of stressors that increased AVPV kisspeptin were equal to or lower than the concentrations that increased GnRH. Therefore, the data support a causal relationship.
Relationship 3715: Increased GnRH leads to increased gonadotropins | Strong support. Increased GnRH leads to increased gonadotropins. Evidence is available from estrogen compound studies, toxicant studies, gene-knock out studies, diet studies and ovariectomized animal studies. Increased GnRH occurred earlier in the time-course of exposure than increased gonadotropins, and the concentrations that increased GnRH were equal to or lower than the concentrations that increased gonadotropins. Therefore, the data support a causal relationship.
Relationship 3716: Increased gonadotropins leads to increased estradiol production in ovaries | Strong support. Increased gonadotropins leads to increased estradiol production in ovaries. Evidence is available from hormone addition studies and in vitro studies of ovarian follicles. Increased gonadotropins occurred earlier in the time-course of exposure than increased estradiol production in ovaries, and the concentrations that increased gonadotropins were equal to or lower than the concentrations that increased estradiol production in ovaries. Therefore, the data support a causal relationship.
Relationship 3717: Increased estradiol production in ovaries leads to increased plasma estradiol | Strong support. Increased estradiol production in ovaries leads to increased plasma estradiol. Evidence is available from hormone studies and toxicant studies. Increased estradiol production in ovaries occurred earlier in the time-course of exposure than increased plasma estradiol, and the concentrations that increased estradiol production in ovaries were equal to or lower than the concentrations that increased plasma estradiol. Therefore, the data support a causal relationship.
Relationship 3769: Increased plasma estradiol leads to prolonged estrus cycle | Strong support. Increased plasma estradiol leads to prolonged estrus cycle. Evidence is available from hormone studies and toxicant studies. Increased plasma estradiol occurred earlier in the time-course of exposure than prolonged estrus cycle, and the concentrations that increased plasma estradiol were equal to or lower than the concentrations that led to prolonged estrus cycle. Therefore, the data support a causal relationship.
Relationship 3770: Prolonged estrus cycle leads to decreased fertility | Strong support. Prolonged estrus leads to decreased fertility. Evidence is available from hormone studies and toxicant studies. Prolonged estrus occurred earlier in the time-course of exposure than decreased fertility, and the concentrations that prolonged estrus were equal to or lower than the concentrations that led to decreased fertility. Therefore, the data support a causal relationship.
Overall | Strong support. Evidence from empirical studies shows consistent relationships in upstream and downstream events, with upstream events occurring earlier in the time-course of exposure and at equal or lower concentrations than downstream events, supporting causal relationships.

Known modulating factors:
Modulating Factor (MF) | Influence or Outcome | KER(s) involved
| |

References:
Adachi S, Yamada S, Takatsu Y, Matsui H, Kinoshita M, Takase K, Sugiura H, Ohtaki T, Matsumoto H, Uenoyama Y, Tsukamura H, Inoue K, Maeda K. 2007. Involvement of anteroventral periventricular metastin/kisspeptin neurons in estrogen positive feedback action on luteinizing hormone release in female rats. Journal of Reproduction and Development 53(2): 367-378.
Bateman HL, Patisaul HB. 2008. Disrupted female reproductive physiology following neonatal exposure to phytoestrogens or estrogen specific ligands is associated with decreased GnRH activation and kisspeptin fiber density in the hypothalamus. Neurotoxicology 29(6): 988-997.
Beevors LI, Sundar S, Foster PA. 2024. Steroid metabolism and hormonal dynamics in normal and malignant ovaries. Essays in Biochemistry 68(4): 491-507.
Bondesson M, Hao R, Lin CY, Williams C, Gustafsson JA. 2015. Estrogen receptor signaling during vertebrate development. Biochimica et Biophysica Acta 1849(2): 142-151.
Clarkson J, d’Anglemont de Tassigny X, Moreno AS, Colledge WH, Herbison AE. 2008. Kisspeptin–GPR54 signaling is essential for preovulatory gonadotropin-releasing hormone neuron activation and the luteinizing hormone surge. Journal of Neuroscience 28(35): 8691–8697.
Cruz-Cano NB, Sanchez-Rivera UA, Alvarez-Rodriguez C, Cardenas-Leon M, Martinez-Torres M. 2023. Sex steroid receptors in the ovarian follicles of the lizard Sceloporus torquatus. Zygote. 31(4): 386-392.
Drummond AE. 2006. The role of steroids in follicular growth. Reproductive Biology and Endocrinology 4:16.
Duan C, Allard J. 2020. Gonadotropin-releasing hormone neuron development in vertebrates. General and Comparative Endocrinology. 292: 113465.
Goldman JM, Murr AS and Cooper RL. 2007. The rodent estrous cycle: characterization of vaginal cytology and its utility in toxicological studies. Birth Defects Research (Part B) 80: 84-97.
Hanlon C, Ziezold CJ, Bedecarrats GY. 2022. The Diverse Roles of 17β-Estradiol in Non-Gonadal Tissues and Its Consequential Impact on Reproduction in Laying and Broiler Breeder Hens. Frontiers in Physiology 13: 942790.
Hassanein, E.M., Szelenyi, Z., Szenci, O. 2024. Gonadotropin-Releasing Hormone (GnRH) and Its Agonists in Bovine Reproduction I: Structure, Biosynthesis, Physiological Effects, and Its Role in Estrous Synchronization. Animals 14: 1473.
Hollander-Cohen L, Golan M, Levavi-Sivan B. 2021. Differential Regulation of Gonadotropins as Revealed by Transcriptomes of Distinct LH and FSH Cells of Fish Pituitary. International Journal of Molecular Sciences 22(12): 6478.
Homma T, Sakakibara M, Yamada S, Kinoshita M, Iwata K, Tomikawa J, Kanazawa T, Matsui H, Takatsu Y, Ohtaki T, Matsumoto H, Uenoyama Y, Maeda K, Tsukamura H. 2009. Significance of neonatal testicular sex steroids to defeminize anteroventral periventricular kisspeptin neurons and the GnRH/LH surge system in male rats. Biology of Reproduction 81(6): 1216-25.
Howard SR. 2021. Interpretation of reproductive hormones before, during and after the pubertal transition—identifying health and disordered puberty. Clinical Endocrinology 95: 702-715.
Ichimura R, Takahashi M, Morikawa T, Inoue K, Maeda J, Usuda K, Yokosuka M, Watanabe G, Yoshida M. 2015a. Prior attenuation of KiSS1/GPR54 signaling in the anteroventral periventricular nucleus is a trigger for the delayed effect induced by neonatal exposure to 17alpha-ethynylestradiol in female rats. Reproductive Toxicology 51: 145-156.
Ichimura R, Takahashi M, Morikawa T, Inoue K, Kuwata K, Usuda K, Yokosuka M, Watanabe G, Yoshida M. 2015b. The Critical Hormone-Sensitive Window for the Development of Delayed Effects Extends to 10 Days after Birth in Female Rats Postnatally Exposed to 17alpha-Ethynylestradiol. Biology of Reproduction 93(2): 32.
Kimura S, Matsumoto T, Matsuyama R, Shiina H, Sato T, Takeyama K, Kato S. 2007. Androgen receptor function in folliculogenesis and its clinical implication in premature ovarian failure. Trends in Endocrinology and Metabolism 18(5): 183-189.
Laffan, S.B., Lorraine M. Posobiec, L.M., Jenny E. Uhl, J.E., and Vidal, J.D. 2018. Species Comparison of Postnatal Development of the Female Reproductive System. Birth Defects Research 110(3): 163-189.
Li M, Sun L, Wang D. 2019. Roles of estrogens in fish sexual plasticity and sex differentiation. General and Comparative Endocrinology 277: 9-16.
Miller, B.H. and Takahashi, J.S. 2014. Central circadian control of female reproductive function. Frontiers in Endocrinology 4(1): 195.
Navarro VM, Sánchez-Garrido MA, Castellano JM, Roa J, García-Galiano D, Pineda R, Aguilar E, Pinilla L, Tena-Sempere M. 2009. Persistent impairment of hypothalamic KiSS-1 system after exposures to estrogenic compounds at critical periods of brain sex differentiation. Endocrinology. 150(5): 2359-2367.
Organisation for Economic Co-operation and Development. 2025. Test No. 443: Extended One-Generation Reproductive Toxicity Study, OECD Guidelines for the Testing of Chemicals, Section 4, OECD Publishing, Paris. https:// https://www.oecd.org/en/publications/test-no-443-extended-one-generation-reproductive-toxicity-study_9789264185371-en.html (retrieved 11 Dec 2025)
Palermo R. 2007. Differential actions of FSH and LH during folliculogenesis. Reproductive BioMedicine Online 15(3): 326-337.
Patisaul HB, Todd KL, Mickens JA, Adewale HB. 2009. Impact of neonatal exposure to the ERalpha agonist PPT, bisphenol-A or phytoestrogens on hypothalamic kisspeptin fiber density in male and female rats. Neurotoxicology. 30(3): 350-357.
Sivalingam M, Ogawa S, Trudeau VL, Parhar IS. 2022. Conserved functions of hypothalamic kisspeptin in vertebrates. General and Comparative Endocrinology 317: 113973.
Swift, K.M., Gary, N.C., and Urbanczyk, P.J. 2024. On the basis of sex and sleep: the influence of the estrous cycle and sex on sleep-wake behavior. Frontiers in Neuroscience 18:1426189.
Tomikawa J, Uenoyama Y, Ozawa M, Fukanuma T, Takase K, Goto T, Abe H, Ieda N, Minabe S, Deura C, Inoue N, Sanbo M, Tomita K, Hirabayashi M, Tanaka S, Imamura T, Okamura H, Maeda K, Tsukamura H. 2012. Epigenetic regulation of Kiss1 gene expression mediating estrogen-positive feedback action in the mouse brain. Proceedings of the National Academy of Science 109(20): E1294-E1301.
Uenoyama, Y., Inoue, N., Nakamura, S., and Tsukamura, H. Kisspeptin Neurons and Estrogen–Estrogen Receptor α Signaling: Unraveling the Mystery of Steroid Feedback System Regulating Mammalian Reproduction. 2021. International Journal of Molecular Sciences 22(17): 9229.
U.S. Environmental Protection Agency. 1998. Health Effects Test Guidelines OPPTS 870.3800 Reproduction and Fertility Effects. https://ntp.niehs.nih.gov/sites/default/files/iccvam/suppdocs/feddocs/epa/epa_870_3800.pdf (retrieved 24 December 2025)
U.S. Environmental Protection Agency. 2025. EDSP Test Guidelines and Guidance Document. https://www.epa.gov/test-guidelines-pesticides-and-toxic-substances/edsp-test-guidelines-and-guidance-document (retrieved 25 July 2025).
Wang X, Chang F, Bai Y, Chen F, Zhang J, Chen L. 2014. Bisphenol A enhances kisspeptin neurons in anteroventral periventricular nucleus of female mice. Journal of Endocrinology 28(35): 201-213.